Operon: ycdXY
Species: Escherichia coli K-12 MG1655
Database: RegulonDB 14.5
Location: 1098879-1100194, forward strand
Promoter sequences: the transcription start is the capital letter

Genes in order:
1. ycdX (b1034): zinc-binding phosphatase YcdX
2. ycdY (b1035): chaperone protein YcdY

Transcription units:
- ycdX, ycdY. Weak evidence.
